microRNA: hsa-miR-4485-3p
Species: Homo sapiens
Database: DIANA-TarBase

Experimentally supported targets (15):
- AKAP17A (A-kinase anchoring protein 17A)
- NKIRAS1 (NFKB inhibitor interacting Ras like 1)
- PBX3 (PBX homeobox 3)
- ITGB8 (integrin subunit beta 8)
- WDR45B (WD repeat domain 45B)
- ABCA5 (ATP binding cassette subfamily A member 5)
- HSPA4L (heat shock protein family A (Hsp70) member 4 like)
- EEF2 (eukaryotic translation elongation factor 2)
- NEK6 (NIMA related kinase 6)
- KNL1 (kinetochore scaffold 1)
- TGFBR1 (transforming growth factor beta receptor 1)
- RNF38 (ring finger protein 38)
- SMIM15 (small integral membrane protein 15)
- CD164 (CD164 molecule)
- ABHD13 (abhydrolase domain containing 13)
